arylacetonitrilase
EC 3.5.5.5
Class: Hydrolases > Acting on carbon-nitrogen bonds, other than peptide bonds > In nitriles
Systematic name: arylacetonitrile aminohydrolase

Reaction
* 4-chlorophenylacetonitrile + 2 H2O = 4-chlorophenylacetate + NH3

Reactions in KEGG
* Nitrile + 2 H2O <=> Carboxylate + Ammonia (R00540)
* 4-Chlorophenylacetonitrile + 2 H2O <=> 4-Chlorophenylacetate + Ammonia (R04140)

Substrates
* 4-chlorophenylacetonitrile; H2O

Products
* 4-chlorophenylacetate; NH3

Comment
* Requires thiol compounds. Also hydrolyses other 4-substituted phenylacetonitriles, thien-2-ylacetonitrile, tolylacetonitriles, and, more slowly, benzyl cyanide.

Orthologs
* arylacetonitrilase (K20766)

History
* EC 3.5.5.5 created 1992

References
* Mauger J et al. Occurrence of a novel nitrilase, arylacetonitrilase, in Alcaligenes faecalis JM3. Arch Microbiol 155:1-6 (1990)
* Nagasawa T et al. A novel nitrilase, arylacetonitrilase, of Alcaligenes faecalis JM3. Purification and characterization. Eur J Biochem 194:765-72 (1990) PMID:2269298
